Protoporphyrin-IX biosynthesis in Bradyrhizobium sp. (strain ORS 278)

Class: Porphyrin-containing compound metabolism

Sub-pathway: coproporphyrinogen-III from 5-aminolevulinate
Step 4 of 4: Uroporphyrinogen decarboxylase, gene hemE (BRADO1875), UniProt A4YPC0, EC 4.1.1.37
  uroporphyrinogen III + 4 H(+) = coproporphyrinogen III + 4 CO2 [RHEA:19865]
  Location: Cytoplasm
  Function: Catalyzes the decarboxylation of four acetate groups of uroporphyrinogen-III to yield coproporphyrinogen-III.
  Evidence for the pathway: by sequence model
